Category: CHROMOSOME 17q12 DELETION SYNDROME
Organism: Homo sapiens
Source: DisGeNet, disease

Members (2):
- HNF1B, LHX1